Norethindrone
organism not stated, Comparative Toxicogenomics Database, MeSH D009640

Norethindrone results in increased activity of protein:
- ESR1, ESR2 (PMID 10836199)

Norethindrone results in decreased susceptibility to protein:
- OXT (PMID 5784655)

Effects on cell and tissue processes:
- Norethindrone results in increased positive regulation of intracellular estrogen receptor signaling pathway (PMID 30192161)
